A drug

## Properties
* Formula: C20H22N2. (C4H4O4)2
* Exact mass: 522.2002
* Mol weight: 522.5464

## Efficacy
* Antiallergic, H1 receptor antagonist

## Targets
* HRH1

## Pathways of the targets
* Neuroactive ligand-receptor interaction (hsa04080)
* Inflammatory mediator regulation of TRP channels (hsa04750)

## Interactions
* Drug interaction

## Class
* Anti-allergic agent
* DG01557  Histamine receptor antagonist
* DG01482  Histamine receptor H1 antagonist

This drug is Azatadine maleate (USP).
KEGG drug D00662
Also called: Optimine (TN)

## Classification
* Anatomical Therapeutic Chemical (ATC) classification > R RESPIRATORY SYSTEM > R06 ANTIHISTAMINES FOR SYSTEMIC USE > R06A ANTIHISTAMINES FOR SYSTEMIC USE > R06AX Other antihistamines for systemic use > R06AX09 Azatadine
* Drug groups > Anti-allergic agent > DG01557  Histamine receptor antagonist > DG01482  Histamine receptor H1 antagonist > DG01112  Azatadine
* Target-based classification of drugs > G Protein-coupled receptors > Rhodopsin family > Histamine > HRH1

## Comment
* ATC code: R06AX09
* Chemical structure group: DG01112

## Cross-references
* CAS: 3978-86-7
* PubChem: 7847728
* ChEBI: 2947
* LigandBox: D00662
* NIKKAJI: J219.968H
